Phylloquinone biosynthesis in Rippkaea orientalis (strain PCC 8801 / RF-1) (Cyanothece sp. (strain PCC 8801))

Class: Cofactor biosynthesis

Member: 1,4-dihydroxy-2-naphthoyl-CoA hydrolase, gene PCC8801_1849, UniProt B7JXS8, EC 3.1.2.28
  1,4-dihydroxy-2-naphthoyl-CoA + H2O = 1,4-dihydroxy-2-naphthoate + CoA + H(+) [RHEA:26309]
  Function: Catalyzes the hydrolysis of 1,4-dihydroxy-2-naphthoyl-CoA (DHNA-CoA) to 1,4-dihydroxy-2-naphthoate (DHNA), a reaction involved in phylloquinone (vitamin K1) biosynthesis.
  Evidence for the pathway: by sequence model
Member: 2-succinyl-5-enolpyruvyl-6-hydroxy-3-cyclohexene-1-carboxylate synthase, gene menD (PCC8801_1000), UniProt B7K0T5, EC 2.2.1.9
  isochorismate + 2-oxoglutarate + H(+) = 5-enolpyruvoyl-6-hydroxy-2-succinyl-cyclohex-3-ene-1-carboxylate + CO2 [RHEA:25593]
  Cofactors: Mg(2+), Mn(2+), thiamine diphosphate
  Evidence for the pathway: by sequence model
